UDP-3-O-(3OH-C10:0)-D-glucosamine (cpd17072) in ModelSEED biochemistry

formula C25H42N3O18P2, charge 0

Formed in:
- H2O + UDP-3-O-(3OH-C10:0)-N-acetylglucosamine <=> Acetate + UDP-3-O-(3OH-C10:0)-D-glucosamine (rxn13883)
Consumed in:
- D-3-Hydroxydodecanoyl-[acp] + UDP-3-O-(3OH-C10:0)-D-glucosamine <=> ACP + UDP-2-NH-(3OH-C12:0),3-O-(3OH-C10:0)glucosamine (rxn13881)